tributyltin
Mus musculus, Comparative Toxicogenomics Database, MeSH C011559

Tributyltin results in increased expression of mRNA:
- Abcb1a, Ace, Ace2, Acot3, Acss1, Ada, Adap1, Afp, Akr1b7, Alas1, Aldh18a1, Ap1m2, Arhgef16, Asns, B3gnt3, Bhlhe41, Bmf, Bnip5, Bspry, Calml4, Ca13, Casz1, Ccl25, Cd300lf, Cdhr2, Cdr2, Cftr, Chmp4c, Chp2, Ciart, Ckb, Cldn15, Cldn4, Cldn7, Clec2h, Clic5, Coro2a, Crip1, Cx3cl1, Cxcl14, Cyp26a1, Cyp2s1, Cyp7a1, Dbp, Dclk1, Dclk3, Degs2, Dmbt1, Dok4, Dpep1, Dsg1c, Elapor1, Elf3, Elovl7, Epcam, Erbb2, Exoc3l4, Ezr, F2rl1, Fam13a, Sack1b, Fcgbp, Fermt1, Galnt12, Galnt6, Gbp2b, Gda, Gdpd1, Gipc2, Gpx6, Grem2, Gsta1, Gucy2c, Gzma, H2ac4, H2-Q2, H3c1, H3c3, Hbb-bs, Hbb-bt, Heph, Hkdc1, Hpgd, Hsd17b6, Hsd3b2, Igdcc4, Igsf23, Igsf9, Ihh, Il3ra, Itga6, Itgb2l, Itgb4, Itpr3, Jchain, Kbtbd11, Kcnq1, Klf4, Krt19, Ksr1, Lgals4, Lrrc1, Lrrc8b, Lrtm1, Ltf, Me2, Mep1b, Mgat4a, Mical1, Misp, Mme, Mogat2, Ms4a8a, Mup19, Mup2, Mxd1, Myo15b, Myo5c, Myo7b, Naip1, Neurl3, Ngef, Nr1d1, Nr1d2, Nrep, Onecut1, Osbpl3, Oxct1, Paqr4, Pcsk4, Per2, Per3, Pfkfb4, Pkm, Pkp3, Plac8, Plekhh1, Pls1, Pnldc1, Prdm16, Prom1, Prr11, Prr15l, Ptgr1, Pycard, Rab25, Rflnb, Rps23rg1, S100a8, Sdcbp2 (PMID 31939706)
- Sema3b, Serpinb1a, Sfn, Sgpp2, Slc12a8, Slc26a6, Slc28a2, Slc2a5, Slc37a1, Slc37a2, Slc39a5, Slc4a7, Slc5a1, Slc5a6, Smim24, Smpdl3b, Spink1, Spint1, St14, Sult1c2, Synpo2, Tef, Tert, Tm4sf20, Tmc4, Tmem45b, Tmprss4, Tnfrsf19, Treh, Trpm4, Tspan15, Tspan3, Tspan8, Ugt1a7c, Upp1, Upp2, Usp2, Usp43, Vil1, Wee1 (PMID 31939706)
- Acaa2, Acaca, Acadl, Acadm, Acadvl, Aco2, Acsl1, Acsl3, Adipoq, Adipor2, Agpat2, Agpat3, Agt, Cd36, Cfd, Cpt1a, Cpt2, Csl, Dbi, Dgat1, Dgat2, Fabp3, Fabp5, Gpat3, Hadh, Hadha, Hadhb, Idh3a, Mdh2, Nr1h3, Ogdh, Pck1, Pcx, Pdhb, Plin1, Rarres2, Retn, Rxrg, Scd1, Scd3, Scp2, Sorbs1, Suclg1, Ucp2 (PMID 23428407)
- Aifm2, Akr1b1, Arxes2, Aspa, Ces1d, Cidea, Clstn3, Cox7a1, Cox8b, Cycs, Elmod3, Endog, Etfdh, Gsdme, Ifi27l2a, Jam2, Kcnk3, Krt79, Letmd1, Lpcat3, Mcrip2, Mcur1, Mpc2, Mrap, Ndufa5, Noct, Pacc1, Parm1, Pcyox1, Plin2, Por, Ppp2r5a, Prxl2a, Rbpms, Reep6, Retsat, Slc1a5, Slc25a20, Slc25a33, Tfrc (PMID 24848799)
- Acox1, Cidec, Fasn, Gk, Lpl, Ppara, Pparg, Slc27a1, Srebf1, Zfp423 (PMID 23322813)
- Cnp, Ifnar2, Il10, Irs1, Kng1, Rarb, Thrb (PMID 30027469)
- Ccl2, Icam1, Il1b, Mmp13, Tgfb1, Tnf (PMID 36319700)
- Bglap, Csf3, Itgam (PMID 22749964)
- Abca1, Cebpa (PMID 25932594)
- Angptl4, Tgm2 (PMID 21622945)
- Fabp4 (PMID 15993011)
- Ins1 (PMID 27384973)
- Ins2 (PMID 31306684)
- Rxra (PMID 29787037)
- Star (PMID 31006824)
- Ucp1 (PMID 21683088)

Tributyltin results in decreased expression of mRNA:
- A1bg, Adcy1, Atp11a, mt-Atp8, B3galt1, Bmal1, Btg2, Cdkn1a, Chac1, Chka, Clpx, Cxcl1, Cxcr2, Cyp2c69, Dhrs9, Dnajc12, Dnmt3b, Egr1, Elovl3, Fga, Fgb, Fgg, Gadd45g, Gpnmb, Grk5, Hamp, Hspa1b, Id3, Igfbp1, Il1r1, Insig2, Lepr, Loxl4, Lrfn3, Lrp2, Ly6d, Map3k6, Mmp12, Moxd1, Mt1, Mt2, Mthfr, Mtnr1a, Mup1, Mup12, Nedd4l, Neu3, Nfil3, Nos1ap, Npas2, Pdk4, Pitx3, Ppbp, Ppp1r3c, Pxmp4, Rnf144a, Saa1, Scara5, Selenbp2, Slc16a6, Slc34a2, Socs3, Steap4, Sybu, Syt12, Tacc2, Tor3a, Tubb1, Tubb2a, Tubb6, Ypel2, Zbtb16, Zbtb7c (PMID 31939706)
- Ahr, Ahrr, Alpl, Col7a1, Ctsk, Enam, Msx1, Twist1 (PMID 22749964)
- Col2a1, Sox5, Sox6, Sox9 (PMID 24513447)
- Eomes, Fosl1, Hand1 (PMID 33720505)
- Dlk1, Runx2 (PMID 23322813)
- Dmp1, Sp7 (PMID 25777084)
- Nr4a1, Vdr (PMID 30027469)
- Gcg (PMID 31306684)

Tributyltin results in increased expression of protein:
- Cdkn1a, Gata4, Sqstm1 (PMID 36319700)
- Fabp4, Pparg (PMID 21622945)
- G6pc1, Pck2 (PMID 31306684)
- Adipoq (PMID 37142754)
- Hmox1 (PMID 36858641)
- Il1a (PMID 8875956)
- Ins1 (PMID 28397090)
- Lep (PMID 30172001)
- Trp53 (PMID 33720505)

Tributyltin results in decreased expression of protein:
- Gal, Lep, Npy (PMID 27310180)
- Adipoq, Agtr2 (PMID 30172001)
- Alpl (PMID 25777084)
- Bcl2 (PMID 33720505)
- Esr1 (PMID 25819109)
- Gcgr (PMID 31306684)
- Keap1 (PMID 36858641)
- Slc2a4 (PMID 28397090)

Tributyltin results in increased activity of protein:
- Camk2b, Camk2d, Camk2g (PMID 20810541)
- Casp3, Mapk1, Mapk3 (PMID 22223438)
- Pparg (PMID 25777084)

Tributyltin results in increased phosphorylation of protein:
- Akt1, Mapk1, Mapk3 (PMID 30172001)
- Atm, H2ax, Rela (PMID 36319700)

Tributyltin affects the expression of protein:
- Bax, Bcl2 (PMID 22223438)
- Adipoq (PMID 28397090)

Tributyltin affects the expression of mRNA:
- Lars2, Saa2 (PMID 31939706)
- Ascl2 (PMID 33720505)

Tributyltin results in increased degradation of protein:
- Mapt, Nefm, Tubb3 (PMID 33481012)

Tributyltin results in decreased secretion of protein:
- Adipoq (PMID 29675927)
- Gcg (PMID 31306684)

Tributyltin results in decreased activity of protein:
- Cat (PMID 33720505)
- Chat (PMID 9015740)

Tributyltin results in increased expression of:
- Abca1 (PMID 21622945)

Tributyltin binds to protein:
- C8g (PMID 32879257)

Tributyltin results in increased cleavage of protein:
- Casp3 (PMID 33720505)

Tributyltin results in increased secretion of protein:
- Ins1 (PMID 28180948)

Tributyltin results in increased localization of protein:
- Nfe2l2 (PMID 36858641)

Interactions in context:
- diazepinylbenzoic acid inhibits the reaction [tributyltin results in increased expression of ABCA1 mRNA] (PMID 25932594)
- tributyltin promotes the reaction [[INS protein co-treated with Dexamethasone co-treated with 1-Methyl-3-isobutylxanthine] results in increased expression of ADIPOQ mRNA] (PMID 22197818)
- [triphenyltin chloride co-treated with tributyltin co-treated with dibutyldichlorotin] affects the expression of ADIPOQ protein (PMID 37142754)
- tributyltin inhibits the reaction [Tetrachlorodibenzodioxin results in increased expression of AHRR mRNA] (PMID 22749964)
- tributyltin promotes the reaction [Tetrachlorodibenzodioxin results in decreased expression of ALPL mRNA] (PMID 22749964)
- PRKCD gene mutant form inhibits the reaction [tributyltin results in decreased expression of BAD protein modified form] (PMID 25895139)
- PRKCD gene mutant form inhibits the reaction [tributyltin results in increased expression of BAX protein] (PMID 25895139)
- PRKCD gene mutant form inhibits the reaction [tributyltin results in decreased expression of BCL2 protein] (PMID 25895139)
- PRKCD gene mutant form inhibits the reaction [tributyltin results in decreased expression of BCL2L1 protein] (PMID 25895139)
- tributyltin promotes the reaction [Tetrachlorodibenzodioxin results in decreased expression of BGLAP mRNA] (PMID 22749964)
- tributyltin inhibits the reaction [triphenyltin binds to C8G protein] (PMID 32879257)
- PRKCD gene mutant form inhibits the reaction [tributyltin results in increased expression of CASP3 protein modified form] (PMID 25895139)
- CAST protein inhibits the reaction [tributyltin results in increased degradation of MAPT protein] (PMID 33481012)
- CAST protein inhibits the reaction [tributyltin results in increased degradation of NEFM protein] (PMID 33481012)
- CAST protein inhibits the reaction [tributyltin results in increased degradation of TUBB3 protein] (PMID 33481012)
- T 0070907 inhibits the reaction [tributyltin results in increased expression of CEBPA mRNA] (PMID 29787037)
- T 0070907 inhibits the reaction [tributyltin results in increased expression of CIDEC mRNA] (PMID 29787037)
- Tetrachlorodibenzodioxin promotes the reaction [tributyltin results in decreased expression of COL7A1 mRNA] (PMID 22749964)
- Tetrachlorodibenzodioxin promotes the reaction [tributyltin results in increased expression of CSF3 mRNA] (PMID 22749964)
- Tetrachlorodibenzodioxin inhibits the reaction [tributyltin results in decreased expression of CTSK mRNA] (PMID 22749964)
- Tetrachlorodibenzodioxin promotes the reaction [tributyltin results in decreased expression of ENAM mRNA] (PMID 22749964)
- Estrogens inhibits the reaction [tributyltin results in decreased expression of ESR1 protein] (PMID 25819109)
- Fulvestrant inhibits the reaction [tributyltin results in decreased expression of ESR1 protein] (PMID 25819109)
- tributyltin inhibits the reaction [Estrogens results in increased expression of ESR1 protein] (PMID 25819109)
- diazepinylbenzoic acid inhibits the reaction [tributyltin results in increased expression of FABP4 mRNA] (PMID 25932594)
- dibutyldichlorotin inhibits the reaction [tributyltin results in increased expression of FABP4 protein] (PMID 37142754)
- T 0070907 inhibits the reaction [tributyltin results in increased expression of FABP4 mRNA] (PMID 29787037)
- tributyltin promotes the reaction [[INS protein co-treated with Dexamethasone co-treated with 1-Methyl-3-isobutylxanthine] results in increased expression of FABP4 mRNA] (PMID 22197818)
- triphenyltin chloride affects the reaction [tributyltin results in increased expression of FABP4 protein] (PMID 37142754)
- [triphenyltin chloride co-treated with tributyltin co-treated with dibutyldichlorotin] results in increased expression of FABP4 protein (PMID 37142754)
- tributyltin promotes the reaction [Tetrachlorodibenzodioxin results in decreased expression of FN1 mRNA] (PMID 22749964)
- PRKCD gene mutant form promotes the reaction [tributyltin results in increased expression of GCLC mRNA] (PMID 25895139)
- PRKCD gene mutant form promotes the reaction [tributyltin results in increased expression of GCLM mRNA] (PMID 25895139)
- 1,2-bis(2-aminophenoxy)ethane-N,N,N',N'-tetraacetic acid inhibits the reaction [tributyltin results in increased expression of IL1A protein] (PMID 9221826)
- Ethidium inhibits the reaction [tributyltin results in increased expression of IL1A protein] (PMID 8875956)
- Rotenone inhibits the reaction [tributyltin results in increased expression of IL1A protein] (PMID 8875956)
- tributyltin promotes the reaction [[INS protein co-treated with Dexamethasone co-treated with 1-Methyl-3-isobutylxanthine] results in increased abundance of Triglycerides] (PMID 22197818)
- tributyltin promotes the reaction [[INS protein co-treated with Dexamethasone co-treated with 1-Methyl-3-isobutylxanthine] results in increased expression of LPL mRNA] (PMID 22197818)
- tributyltin promotes the reaction [[INS protein co-treated with Dexamethasone co-treated with 1-Methyl-3-isobutylxanthine] results in increased expression of PPARG mRNA alternative form] (PMID 22197818)
- Acetylcysteine inhibits the reaction [tributyltin promotes the reaction [Glucose results in increased secretion of INS1 protein]] (PMID 28180948)
- Acetylcysteine inhibits the reaction [tributyltin results in increased secretion of INS1 protein] (PMID 28180948)
- Fulvestrant inhibits the reaction [tributyltin promotes the reaction [Glucose results in increased secretion of INS1 protein]] (PMID 28180948)
- Ro 32-0432 inhibits the reaction [tributyltin promotes the reaction [Glucose results in increased secretion of INS1 protein]] (PMID 28180948)
- tributyltin promotes the reaction [Glucose results in increased secretion of INS1 protein] (PMID 28180948)
- tributyltin results in decreased expression of and results in decreased phosphorylation of INSR protein (PMID 28397090)
- tributyltin results in decreased expression of and results in decreased phosphorylation of IRS1 protein (PMID 28397090)
- Tetrachlorodibenzodioxin promotes the reaction [tributyltin results in increased expression of ITGAM mRNA] (PMID 22749964)
- [Dietary Fats co-treated with tributyltin] results in increased expression of LEP protein (PMID 29787037)
- T 0070907 inhibits the reaction [tributyltin results in increased expression of LPL mRNA] (PMID 29787037)
- tributyltin promotes the reaction [Tetrachlorodibenzodioxin results in increased expression of MMP9 mRNA] (PMID 22749964)
- Tetrachlorodibenzodioxin promotes the reaction [tributyltin results in decreased expression of MSX1 mRNA] (PMID 22749964)
- Ro 41-5253 inhibits the reaction [tributyltin inhibits the reaction [TNFSF11 protein results in increased expression of NFATC1 protein]] (PMID 17291456)
- tributyltin inhibits the reaction [TNFSF11 protein results in increased expression of NFATC1 protein] (PMID 17291456)
- PRKCD gene mutant form promotes the reaction [tributyltin affects the localization of and results in increased activity of NFE2L2 protein] (PMID 25895139)
- tributyltin binds to and results in decreased activity of NR1I2 protein (PMID 33049310)
- tributyltin promotes the reaction [Tetrachlorodibenzodioxin results in decreased expression of PHEX mRNA] (PMID 22749964)
- PPARG protein promotes the reaction [tributyltin binds to and results in increased activity of PPARG protein] (PMID 24155963)
- T 0070907 inhibits the reaction [tributyltin binds to and results in increased activity of PPARG protein] (PMID 24155963)
- T 0070907 inhibits the reaction [tributyltin results in increased expression of PPARG mRNA] (PMID 29787037)
- tributyltin binds to and results in increased activity of PPARG protein (PMID 24155963, 33049310)
- [triphenyltin chloride co-treated with tributyltin co-treated with dibutyldichlorotin] results in increased expression of PPARG protein (PMID 37142754)
- PRKCD gene mutant form results in decreased susceptibility to tributyltin (PMID 25895139)
- [tributyltin co-treated with Tetrachlorodibenzodioxin] results in decreased expression of SOX9 mRNA (PMID 22749964)
- diazepinylbenzoic acid inhibits the reaction [tributyltin results in increased expression of TGM2 mRNA] (PMID 25932594)
- Tetrachlorodibenzodioxin promotes the reaction [tributyltin results in decreased expression of TWIST1 mRNA] (PMID 22749964)

Effects on cell and tissue processes:
- tributyltin results in increased activation of cysteine-type endopeptidase activity involved in apoptotic process, in Cerebral Cortex, Neural Stem Cells, Cells, Cultured (PMID 25841707)
- PRKCD gene mutant form inhibits the reaction [tributyltin results in decreased activation of protein kinase B activity], in Hippocampus (PMID 25895139)
- tributyltin results in decreased activation of protein kinase B activity, in Liver (PMID 29675927)
- tributyltin results in decreased activation of protein kinase B activity, in Muscle, Skeletal (PMID 29675927)
- tributyltin inhibits the reaction [[Ascorbic Acid co-treated with beta-glycerophosphoric acid co-treated with Dexamethasone co-treated with INS protein] results in increased alkaline phosphatase activity], in Bone Marrow, Stromal Cells, Cells, Cultured (PMID 32473317)
- tributyltin results in decreased antral ovarian follicle growth, in Ovarian Follicle (PMID 32239163)
- T 0070907 inhibits the reaction [tributyltin results in increased apoptotic process], in Pancreas, Cell Line, Tumor (PMID 36613676)
- tributyltin results in increased apoptotic process, in Bone Marrow, Stromal Cells, Cell Line (PMID 25062436)
- tributyltin results in increased apoptotic process, in Liver (PMID 22223438)
- tributyltin results in increased apoptotic process, in Pancreas, Cell Line, Tumor (PMID 36613676)
- tributyltin results in increased apoptotic process, in Islets of Langerhans, Cells, Cultured (PMID 35563431)
- N-(4-fluorophenylsulfonyl)-L-valyl-L-leucinal inhibits the reaction [[tributyltin results in decreased peripheral nervous system neuron axonogenesis] which results in decreased axon], in Ganglia, Spinal, Neurons, Axons (PMID 33481012)
- [tributyltin results in decreased peripheral nervous system neuron axonogenesis] which results in decreased axon, in Ganglia, Spinal, Neurons, Axons (PMID 33481012)
- tributyltin results in decreased B cell differentiation, in Bone Marrow (PMID 28398592)
- tributyltin affects B cell homeostasis, in Bone Marrow, B-Lymphocytes (PMID 28398592)
- tributyltin affects B cell homeostasis, in Spleen, B-Lymphocytes (PMID 28398592)
- tributyltin affects calcium-mediated signaling using intracellular calcium source, in Ganglia, Spinal, Neurons, Mitochondria (PMID 33481012)
- tributyltin affects cartilage homeostasis, in Cartilage (PMID 36319700)
- tributyltin results in decreased cell population proliferation, in Bone Marrow, Stromal Cells, Cell Line (PMID 25062436)
- tributyltin results in decreased cell population proliferation, in Placenta (PMID 33720505)
- tributyltin promotes the reaction [[[1-Methyl-3-isobutylxanthine co-treated with INS1 protein] affects cellular lipid metabolic process] which results in increased abundance of Lipids], in 3T3-L1 Cells (PMID 34323617)
- tributyltin promotes the reaction [[[Dexamethasone co-treated with 1-Methyl-3-isobutylxanthine co-treated with INS1 protein] affects cellular lipid metabolic process] which results in increased abundance of Lipids], in Skull, Bone Marrow, Stromal Cells, Cell Line (PMID 34323617)
- tributyltin results in decreased cellular metabolic process, in Pancreas, Cell Line, Tumor (PMID 36613676)
- tributyltin results in decreased chemical homeostasis, in Bone and Bones (PMID 34619157)
- [tributyltin results in decreased chemical homeostasis] which results in increased abundance of Tin, in Bone and Bones (PMID 34619157)
- tributyltin results in increased detection of oxidative stress, in Prefrontal Cortex (PMID 35295135)
- [tributyltin results in increased detection of oxidative stress] which results in increased abundance of Thiobarbituric Acid Reactive Substances, in Prefrontal Cortex (PMID 35295135)
- tributyltin affects embryonic placenta development, in Placenta (PMID 33720505)
- tributyltin affects estrous cycle, in Ovary (PMID 32239163)
- tributyltin affects exploration behavior (PMID 35295135)
- PPARG protein affects the reaction [tributyltin results in increased fat cell differentiation], in Mesoderm, Stem Cells, Cell Line (PMID 24513447)
- tributyltin promotes the reaction [[Ascorbic Acid co-treated with beta-glycerophosphoric acid co-treated with Dexamethasone co-treated with INS protein] results in increased fat cell differentiation], in Bone Marrow, Stromal Cells, Cells, Cultured (PMID 32473317)
- tributyltin promotes the reaction [[Dexamethasone co-treated with 1-Methyl-3-isobutylxanthine co-treated with INS protein] results in increased fat cell differentiation], in Skull, Bone Marrow, Stromal Cells, Cell Line (PMID 32473317)
- tributyltin promotes the reaction [PPARG protein results in increased fat cell differentiation], in Mesoderm, Stem Cells, Cell Line (PMID 24513447)
- tributyltin results in increased fat cell differentiation, in Cells, Cultured (PMID 24503497)
- tributyltin results in increased fat cell differentiation, in 3T3 Cells (PMID 24155963)
- tributyltin results in increased fat cell differentiation, in Mesoderm, Stem Cells, Cell Line (PMID 24513447)
- tributyltin results in increased fat cell differentiation, in Mesenchymal Stem Cells, Stem Cells (PMID 24513447)
- tributyltin results in increased fat cell differentiation, in 3T3-L1 Cells (PMID 37142754, 39955080)
- Acetylcysteine inhibits the reaction [tributyltin results in decreased glucose homeostasis], in Insulin-Secreting Cells, Cell Line (PMID 28180948)
- Acetylcysteine inhibits the reaction [[tributyltin results in decreased glucose homeostasis] which results in increased abundance of Blood Glucose], in Insulin-Secreting Cells, Cell Line (PMID 28180948)
- tributyltin results in decreased glucose homeostasis, in Insulin-Secreting Cells, Cell Line (PMID 28180948)
- tributyltin results in decreased glucose homeostasis, in Serum (PMID 31306684)
- [tributyltin results in decreased glucose homeostasis] which results in increased abundance of Blood Glucose, in Insulin-Secreting Cells, Cell Line (PMID 28180948)
- [tributyltin results in decreased glucose homeostasis] which results in increased abundance of Blood Glucose, in Serum (PMID 31306684)
- PRKCD gene mutant form inhibits the reaction [tributyltin results in increased glutathione metabolic process], in Hippocampus (PMID 25895139)
- PRKCD gene mutant form inhibits the reaction [[tributyltin results in increased glutathione metabolic process] which results in decreased abundance of Glutathione], in Hippocampus (PMID 25895139)
- PRKCD gene mutant form inhibits the reaction [[tributyltin results in increased glutathione metabolic process] which results in increased abundance of Glutathione Disulfide], in Hippocampus (PMID 25895139)
- tributyltin results in increased glycogen metabolic process, in Liver (PMID 31306684)
- [tributyltin results in increased glycogen metabolic process] which results in increased abundance of Liver Glycogen, in Liver (PMID 31306684)
- tributyltin affects hydroperoxide metabolic process, in Placenta (PMID 33720505)
- [tributyltin affects hydroperoxide metabolic process] which results in increased abundance of Hydrogen Peroxide, in Placenta (PMID 33720505)
- tributyltin results in increased inflammatory response, in Urogenital System (PMID 32239163)
- Estrogens inhibits the reaction [tributyltin results in increased lipid biosynthetic process], in 3T3-L1 Cells (PMID 25819109)
- T 0070907 inhibits the reaction [tributyltin results in increased lipid biosynthetic process], in Bone Marrow, Mesenchymal Stem Cells (PMID 29787037)
- tributyltin results in increased lipid biosynthetic process, in 3T3-L1 Cells (PMID 25819109)
- tributyltin results in increased lipid biosynthetic process, in Bone Marrow, Mesenchymal Stem Cells (PMID 29787037)
- tributyltin affects lipid catabolic process, in Placenta (PMID 33720505)
- [tributyltin affects lipid catabolic process] which results in increased abundance of Malondialdehyde, in Placenta (PMID 33720505)
- dibutyldichlorotin inhibits the reaction [tributyltin results in increased lipid droplet formation], in 3T3-L1 Cells (PMID 37142754)
- tributyltin results in increased lipid droplet formation, in 3T3-L1 Cells (PMID 30172001, 37142754, 39955080)
- [triphenyltin chloride co-treated with tributyltin co-treated with dibutyldichlorotin] results in increased lipid droplet formation, in 3T3-L1 Cells (PMID 37142754)
- triphenyltin chloride inhibits the reaction [tributyltin results in increased lipid droplet formation], in 3T3-L1 Cells (PMID 37142754)
- PRKCD gene mutant form inhibits the reaction [tributyltin results in increased lipid oxidation], in Hippocampus (PMID 25895139)
- PRKCD gene mutant form inhibits the reaction [[tributyltin results in increased lipid oxidation] which results in increased abundance of Malondialdehyde], in Hippocampus (PMID 25895139)
- tributyltin affects memory (PMID 35295135)
- tributyltin results in increased metal ion transport, in Liver (PMID 31306684)
- [tributyltin results in increased metal ion transport] which results in increased uptake of Tin, in Liver (PMID 31306684)
- tributyltin results in decreased microglia development, in Cerebral Cortex, Microglia (PMID 31270303)
- tributyltin results in increased negative regulation of cell population proliferation, in Bone Marrow, Hematopoietic Stem Cells (PMID 28398592)
- tributyltin results in increased negative regulation of ovarian follicle development, in Ovarian Follicle (PMID 32239163)
- tributyltin results in increased negative regulation of pancreatic A cell differentiation, in Pancreas (PMID 31306684)
- tributyltin results in increased neutral lipid biosynthetic process, in Oocytes (PMID 38630605)
- tributyltin results in increased positive regulation of adipose tissue development, in Adipose Tissue, White (PMID 29675927)
- tributyltin results in increased positive regulation of adipose tissue development, in Abdomen (PMID 31306684)
- tributyltin results in increased positive regulation of apoptotic process, in B-Lymphocytes (PMID 28398592)
- tributyltin results in decreased positive regulation of bone mineralization, in Bone Marrow, Mesenchymal Stem Cells, Cells, Cultured (PMID 25777084)
- Dietary Fats inhibits the reaction [tributyltin inhibits the reaction [Estrogens deficiency results in increased positive regulation of bone resorption]], in Cancellous Bone (PMID 34619157)
- tributyltin inhibits the reaction [Estrogens deficiency results in increased positive regulation of bone resorption], in Cancellous Bone (PMID 34619157)
- tributyltin promotes the reaction [[Dietary Fats co-treated with Estrogens deficiency] results in increased positive regulation of bone resorption], in Cortical Bone (PMID 34619157)
- tributyltin results in increased positive regulation of fat cell differentiation, in Bone Marrow, Mesenchymal Stem Cells, Cells, Cultured (PMID 25777084)
- tributyltin results in increased positive regulation of fat cell differentiation, in Mesenchymal Stem Cells, Cells, Cultured (PMID 25932594)
- tributyltin results in increased positive regulation of fat cell differentiation, in Bone Marrow (PMID 28398592)
- Acetylcysteine inhibits the reaction [tributyltin results in increased positive regulation of insulin secretion involved in cellular response to glucose stimulus], in Islets of Langerhans (PMID 28180948)
- Fulvestrant inhibits the reaction [tributyltin results in increased positive regulation of insulin secretion involved in cellular response to glucose stimulus], in Islets of Langerhans (PMID 28180948)
- Ro 32-0432 inhibits the reaction [tributyltin results in increased positive regulation of insulin secretion involved in cellular response to glucose stimulus], in Islets of Langerhans (PMID 28180948)
- tributyltin results in increased positive regulation of insulin secretion involved in cellular response to glucose stimulus, in Islets of Langerhans (PMID 28180948)
- tributyltin results in increased positive regulation of lipid storage, in Bone Marrow, Mesenchymal Stem Cells, Cells, Cultured (PMID 25777084)
- tributyltin inhibits the reaction [Estrogens deficiency results in increased positive regulation of multicellular organism growth], in Body Regions (PMID 34619157)
- tributyltin promotes the reaction [Dietary Fats results in increased positive regulation of multicellular organism growth], in Body Regions (PMID 34619157)
- tributyltin results in increased positive regulation of multicellular organism growth, in Body Regions (PMID 31306684)
- PRKCD gene mutant form inhibits the reaction [tributyltin results in increased positive regulation of neuron apoptotic process], in Hippocampus (PMID 25895139)
- CAST protein inhibits the reaction [tributyltin results in increased positive regulation of neuron death], in Ganglia, Spinal, Neurons (PMID 33481012)
- tributyltin results in increased positive regulation of neuron death, in Ganglia, Spinal, Neurons (PMID 33481012)
- tributyltin results in decreased positive regulation of osteoblast differentiation, in Bone Marrow, Mesenchymal Stem Cells, Cells, Cultured (PMID 25777084)
- PRKCD gene mutant form inhibits the reaction [tributyltin results in increased positive regulation of reactive oxygen species biosynthetic process], in Hippocampus, Synaptosomes (PMID 25895139)
- tributyltin results in increased positive regulation of reactive oxygen species biosynthetic process, in Islets of Langerhans (PMID 28180948)
- PRKCD gene mutant form inhibits the reaction [tributyltin results in increased protein oxidation], in Hippocampus (PMID 25895139)
- tributyltin affects reactive oxygen species metabolic process, in Pancreas, Cell Line, Tumor (PMID 36613676)
- [tributyltin affects reactive oxygen species metabolic process] which results in increased abundance of Reactive Oxygen Species, in Pancreas, Cell Line, Tumor (PMID 36613676)
- tributyltin results in increased reactive oxygen species metabolic process, in Liver (PMID 22223438)
- tributyltin affects regulation of female gonad development, in Ovary (PMID 32239163)
- [tributyltin affects regulation of mitochondrial membrane potential] which affects regulation of mitochondrial ATP synthesis coupled proton transport, in Ganglia, Spinal, Neurons, Mitochondrial Membranes (PMID 33481012)
- tributyltin affects regulation of mitochondrial fission, in Ganglia, Spinal, Neurons, Mitochondria (PMID 33481012)
- tributyltin affects regulation of mitochondrial fusion, in Ganglia, Spinal, Neurons, Mitochondria (PMID 33481012)
- tributyltin results in decreased superoxide dismutase activity, in Placenta (PMID 33720505)
- tributyltin results in decreased type B pancreatic cell differentiation, in Pancreas (PMID 31306684)
- tributyltin results in decreased uterine gland development, in Endometrium (PMID 32239163)
